Reaction: diphosphate + (+)-endo-beta-bergamotene = (2Z,6Z)-farnesyl diphosphate
Mass and charge balanced.

The same reaction in each source database:
- KEGG: 2-cis,6-cis-Farnesyl diphosphate <=> (+)-endo-beta-Bergamotene + Diphosphate
- MetaCyc: (2Z,6Z)-farnesyl diphosphate => (+)-endo-beta-bergamotene + diphosphate
- Rhea: (2Z,6Z)-farnesyl diphosphate = (+)-endo-beta-bergamotene + diphosphate
- ModelSEED: (2Z,6Z)-Farnesyl diphosphate = PPi + H+ + (+)-endo-beta-Bergamotene

Names: (2Z,6Z)-farnesyl diphosphate lyase (cyclizing;(+)-endo-beta-bergamotene-forming); (+)-endo-beta-bergamotene synthase [(2Z,6Z)-farnesyl diphosphate cyclizing]; (2Z,6Z)-farnesyl diphosphate lyase (cyclizing, (+)-endo-beta-bergamotene-forming); R09609; SBS (ambiguous)
EC numbers: 4.2.3.53 ((+)-endo-beta-bergamotene synthase [(2Z,6Z)-farnesyl diphosphate cyclizing])
Source identifiers: KEGG R09609, MetaCyc RXN-10483, Rhea 30467, ModelSEED rxn16451
MetaNetX MNXR113024
